Text mining of the figure suggests these Homo sapiens genes: MVK, PSTPIP1, CAPS, NLRP3, CASP1, IL18, NOD2, IL10, OTULIN, TREX1, SMS, CGAS

Caption: Inflammatory downstream pathways of autoinflammatory diseases (AIDs). The inflammasome pathway is activated by various pathogen-associated molecular patterns (PAMPs), initiating a cascade that culminates with the activation of pyrin or nucleotide-binding domain, leucine-rich–containing family, pyrin domain–containing-3 (NLRP3) or nucleotide-binding oligomerization domain 2 (NOD2) towards different intracellular sensors, such as pattern recognition receptors (PPRs). Mevalonate kinase (MVK) and proline-serine-threonine phosphatase interacting protein 1 (PSTPIP1) modulate the pyrin pathway. Inflammasome receptors lead to caspase 1 activation, which converts pro-IL-1 and pro-IL-18 into their bioactive forms, such as IL-1β and IL-18. Caspase 1 also cleaves gasdermin-D (GSDMD), with its N-N-terminal domain (GSDMD-N) forming cytotoxic pores in the cellular membrane, resulting in pyroptosis and cytokine release. The canonical nuclear factor kappa B (NF-kB) activation pathway is triggered by the interaction between tumor necrosis factor-alpha (TNFα) and the TNF receptor (TNFR), followed by the phosphorylation of linear ubiquitin assembly complex (LUBAC), primarily composed of HOIP, HOIL-1, and SHARPIN, which is necessary for efficient activation. A20 and OTULIN modulate the pathway by cleaving and activating polyubiquitin. The interferon (IFN) pathway is activated by the interaction between IFNα, IFNβ, and the IFNα/β receptor (IFNR), leading to the activation of deoxyribonucleases (DNAse), ribonucleases (RNAse), three prime repair exonuclease 1 (TREX1), cyclic GMP-AMP synthase (cGAS), melanoma differentiation-associated protein 5 (MDA5), and DEAD Box Protein 58 (DDX58), which activate stimulator of interferon genes (STING). The latter translocates to the nucleus, stimulating the transcription of type I IFN genes. STING also directly activates NFkB signaling, resulting in the release of IL-1, TNFα, IFNα, and IFNβ. Some diseases are shown in the figure to illustrate potential immune dysregulations that may occur. Abbreviations: AGS, Aicardi-Goutières syndrome; CAPS, cryopyrin-associated periodic syndrome; DIRA, deficiency of interleukin-1 receptor antagonist; FMF, familial Mediterranean fever; HA-20, haploinsufficiency A20; LUBAC deficiency, linear ubiquitin chain assembly complex deficiency; MKD, mevalonate kinase deficiency; mSLE, monogenic systemic lupus erythematosus; ORAS, OTULIN-related autoinflammatory syndrome; PAAND, pyrin-associated autoinflammation with neutrophilic dermatosis; PAPA, pyogenic arthritis, pyoderma gangrenosum, and acne; SAVI, STING-associated vasculopathy with onset in infancy; SMS, Singleton-Merten syndrome; TRAPS, tumor necrosis factor receptor-associated periodic syndrome. Adapted from Donato et al. []. Created using BioRender.
Paper: What General Neurologists Should Know about Autoinflammatory Syndromes?. Marianna Pinheiro Moraes de Moraes, et al. Brain Sci. 2023 Sep;13(9):1351. PMC10526530, F2
Pathway figure: What General Neurologists Should Know about Autoinflammatory Syndromes?
